One subsystem of Sco-GEM, a genome-scale metabolic model of Streptomyces coelicolor A3(2): 1 reaction.
The model file names no subsystems; reactions are grouped by the subsystem or pathway that their identifiers have in BiGG, VMH, KEGG or MetaCyc, so a group may be only a fragment of its pathway.

1. Fenton reaction
   Fe2+ + Hydrogen peroxide → Fe3+ + OH- + hydroxylradical  (cytoplasm)
   MetaNetX MNXR117619

Subsystem: reactive oxygen species degradation